Pathway: uracil degradation via oxidative pathway
Organism: Nocardioides sp. (strain ATCC BAA-499 / JS614)

Class: Pyrimidine metabolism

Sub-pathway: malonate and urea from uracil
Step 2 of 3: Barbiturase 1, gene Noca_1505, UniProt A1SGT4, EC 3.5.2.1
  barbiturate + H2O = 3-oxo-3-ureidopropanoate [RHEA:18653] PMID:28235873
  Regulation: Inhibited by cyanuric acid.
  Evidence for the pathway: by sequence model
Step 2 of 3: Barbiturase 2, gene Noca_4270, UniProt A1SPN2, EC 3.5.2.1
  barbiturate + H2O = 3-oxo-3-ureidopropanoate [RHEA:18653]
  Evidence for the pathway: by sequence model
